# DEAF1 (DEAF1 transcription factor)

Organism: Homo sapiens
Source: CollecTRI2
Regulator class: DNA-binding transcription factor
Content: signed links from curated resources and from text mining of abstracts (ExTRI2); counts in brackets are statements of an increase or a decrease

Activated targets (16):
- BAX (BCL2 associated X, apoptosis regulator): ExTRI2; PMID 25149827
- BCL2 (BCL2 apoptosis regulator): ExTRI2; PMID 25149827
- CYP1A1 (cytochrome P450 family 1 subfamily A member 1): ExTRI2; PMID 25149827
- EIF4G3 (eukaryotic translation initiation factor 4 gamma 3): ExTRI2, NTNU Curated (4 up, 0 down); PMID 22923498, 25531106, 30923367
- EN1 (engrailed homeobox 1): SIGNOR (2 up, 0 down); PMID 31145909
- GPX1 (glutathione peroxidase 1): ExTRI2; PMID 25149827
- HSPA4 (heat shock protein family A (Hsp70) member 4): ExTRI2; PMID 25701159
- IFNB1 (interferon beta 1): ExTRI2 (3 up, 0 down); PMID 23846693
- INS (insulin): ExTRI2; PMID 30849506
- MAPK1 (mitogen-activated protein kinase 1): ExTRI2; PMID 36852800
- MDK (midkine): ExTRI2; PMID 36852800
- PDYN (prodynorphin): GEREDB; PMID 9773984
- PENK (proenkephalin): ExTRI2, GEREDB (3 up, 0 down); PMID 9773984
- PPP1CA (protein phosphatase 1 catalytic subunit alpha): ExTRI2; PMID 21598252
- PTCRA (pre T cell antigen receptor alpha): ExTRI2 (2 up, 0 down); PMID 25187368, 19668219
- RAC3 (Rac family small GTPase 3): ExTRI2, SIGNOR (4 up, 0 down); PMID 18826651

Repressed targets (16):
- CASP3 (caspase 3): ExTRI2, NTNU Curated (0 up, 2 down); PMID 22923498
- CC2D1A (coiled-coil and C2 domain containing 1A): ExTRI2; PMID 35245487
- CCNB1 (cyclin B1): ExTRI2; PMID 25149827
- CDC25C (cell division cycle 25C): ExTRI2; PMID 25149827
- DEAF1 (DEAF1 transcription factor): GOA; PMID 24726472
- F11 (coagulation factor XI): NTNU Curated; PMID 19668219
- GDF5 (growth differentiation factor 5): ExTRI2, TRRUST (0 up, 3 down); PMID 24861163, 23825960, 19565498
- HNRNPA2B1 (heterogeneous nuclear ribonucleoprotein A2/B1): ExTRI2, GEREDB (0 up, 3 down); PMID 10521432
- HTR1A (5-hydroxytryptamine receptor 1A): ExTRI2, TRRUST, TFactS, SIGNOR, NTNU Curated (2 up, 25 down); PMID 14507979, 29636529, 18499474, 22328058, 18561871, 37958600, 27488351, 15447813 and 7 more
- KLF4 (KLF transcription factor 4): ExTRI2; PMID 26387546
- NANOG (Nanog homeobox): ExTRI2; PMID 26387546
- POU5F1 (POU class 5 homeobox 1): ExTRI2; PMID 26387546
- PTBP2 (polypyrimidine tract binding protein 2): ExTRI2; PMID 25187368
- RB1 (RB transcriptional corepressor 1): ExTRI2; PMID 21598252
- SOX2 (SRY-box transcription factor 2): ExTRI2; PMID 26387546
- SRSF10 (serine and arginine rich splicing factor 10): ExTRI2; PMID 25187368

Targets with no sign in the literature, given a positive sign by the database's default rules (3):
- LMO4 (LIM domain only 4): ExTRI2; PMID 25310299
- CLN3 (CLN3 lysosomal/endosomal transmembrane protein, battenin): ExTRI2; PMID 7668354
- THRIL (TNF and HNRNPL related immunoregulatory long non-coding RNA): ExTRI2; PMID 37582734
